# Mutation-caused aberrant PSEN1 to PERK-ATF4 signaling pathway
KEGG network element N01010, Homo sapiens
Type: Variant

Definition:
PSEN1* -| EIF2AK3 -> EIF2S1 -> ATF4 => DDIT3

Steps:
1. PSEN1* inhibits EIF2AK3.
2. EIF2AK3 acts upstream of EIF2S1.
3. EIF2S1 acts upstream of ATF4.
4. ATF4 induces expression of DDIT3.

Variants:
* 5663v1 (PSEN1*)  PSEN1 mutation

Genes:
* PSEN1; presenilin 1 (GeneID 5663)
* EIF2AK3; eukaryotic translation initiation factor 2 alpha kinase 3 (GeneID 9451)
* EIF2S1; eukaryotic translation initiation factor 2 subunit alpha (GeneID 1965)
* ATF4; activating transcription factor 4 (GeneID 468)
* DDIT3; DNA damage inducible transcript 3 (GeneID 1649)

Network maps:
* Unfolded protein response (nt06534)
* Alzheimer disease (nt06460)
* Pathways of neurodegeneration (nt06466)

Pathways:
* Alzheimer disease (hsa05010)

Diseases:
* Alzheimer disease (H00056)

References:
* Mahdi AA et al. Role of Endoplasmic Reticulum Stress and Unfolded Protein Responses in Health and Diseases. Indian J Clin Biochem 31:127-37 (2016) doi:10.1007/s12291-015-0502-4
* Katayama T et al. Disturbed activation of endoplasmic reticulum stress transducers by familial Alzheimer's disease-linked presenilin-1 mutations. J Biol Chem 276:43446-54 (2001) doi:10.1074/jbc.M104096200
* Sprenkle NT et al. Endoplasmic reticulum stress and inflammation in the central nervous system. Mol Neurodegener 12:42 (2017) doi:10.1186/s13024-017-0183-y
